Endothelial cell-mediated pathway leading to fibrosis in neovascular age-related macular degeneration (nAMD)
Submacular tissue repair and fibrosis in neovascular macular degeneration: A predictable outcome secondary to a chronic age-related endotheliopathy. Beatriz G. Armendariz, et al. Mol Vis. 2026;32(NA). PMC13056011, F1

Endothelial cell-mediated pathway leading to fibrosis in neovascular age-related macular degeneration (nAMD). A combination of factors, including aging, lifestyle, and genetic predisposition, causes an injury that leads to AMD. In some cases, a reparative attempt, which includes the generation of new vessels that penetrate the retinal pigment epithelium/Bruch’s membrane complex (choroidal neovascularization [CNV]), is initiated. Abnormal vascular permeability induces abnormal blood flow (oscillatory instead of laminar flow), resulting in oscillatory shear stress that has several consequences [1]: a change in the stiffness of the extracellular matrix of the neurosensory retina (NSR), which leads to a mechanical signaling that includes liberation of cryptic transforming growth factor β (TGF-β), a profibrotic growth factor [2], and inactivation of endothelial nitric oxide synthase (eNOS) that generates endothelial cell dysfunction (ECD), leading to fibrosis through several pathways, including a proinflammatory EC phenotype, increased generation of oxidants in the presence of decreased antioxidants, coagulopathy, increased leukocyte trafficking, EC senescence (producing a senescence-associated secretary phenotype [SASP]), apoptosis and endothelial to mesenchymal transition (EndMT), and ultimately fibrosis and vascular rarefaction. Created in BioRender. Garcia Armendariz, B. (2025)
